A mathematical model
Converted automatically from a diagram. The converter did not recognize some arrows, so a reaction below may stand for an inhibition or another kind of link.

Compartments: SARS-CoV-2 (size 1); Host cell (size 1); default (size 1)

Species
- FURIN: symbol species_0; in Host cell; initial 0; Ensembl ENSG00000140564
- S2: symbol species_1; in default; initial 0
- ACE2: symbol species_2; in Host cell; initial 0; Ensembl ENSG00000130234
- NRP1 [Host cell]: symbol species_3; initial 0; Ensembl ENSG00000099250
- NRP1 [Host cell]: symbol species_4; initial 0; Ensembl ENSG00000099250
- Angiogenesis: symbol species_5; in Host cell; initial 0
- Membrane fusion: symbol species_6; in Host cell; initial 0
- KDR: symbol species_7; in Host cell; initial 0; Ensembl ENSG00000128052
- Surface glycoprotein S: symbol species_8; in SARS-CoV-2; initial 0; UniProt P0DTC2 S
- e0e95: symbol species_9; in Host cell; initial 0
- S1: symbol species_10; in default; initial 0
- VEGFA: symbol species_11; in default; initial 0; Ensembl ENSG00000112715

Reactions
1. idc047fb67 (biochemical reaction): Surface glycoprotein S => S2
   modifier: FURIN
2. idcb5a79c6 (biochemical reaction): Surface glycoprotein S => S1
   modifier: FURIN
3. ida9ef11ca: S1 => NRP1 [Host cell] (species_4)
   PMID 32869019
4. id3790eadf: NRP1 [Host cell] (species_4) => e0e95
   complete inhibitor: S1
5. id34540c1c: S2 => Membrane fusion
6. id4e2d6c6e: e0e95 => Angiogenesis
7. id30105322 (biochemical reaction): Surface glycoprotein S => ACE2
8. id43cd660f: VEGFA => NRP1 [Host cell] (species_4)
   complete inhibitor: S1
   PMID 33442700

This is WP5065 (SBML model, repository wikipathways/SARS-CoV-2-WikiPathways).



Mechanism of how the SARS-cov-2 virus is involved in altering angiogenesis and how NRP1 might play a role as an entry factor for the virus.
[STIMULATION:id4e2d6c6e] Invalid interaction type. [STIMULATION:id34540c1c] Invalid interaction type. [CLEAVAGE:idb065e73b] Invalid interaction type as an input to reaction. [CLEAVAGE:idf5f63b5b] Invalid interaction type as an input to reaction. [HeterodimerAssociationReaction:id3790eadf] Reaction should contain at least 2 reactants. GraphId: id3790eadf [HeterodimerAssociationReaction:id43cd660f] Reaction should contain at least 2 reactants. GraphId: id43cd660f [HeterodimerAssociationReaction:ida9ef11ca] Reaction should contain at least 2 reactants. GraphId: ida9ef11ca